N-Methylaspartate
Danio rerio, Comparative Toxicogenomics Database, MeSH D016202

Interactions in context:
- TARDBP protein mutant form results in increased susceptibility to N-Methylaspartate (PMID 23345247)

Effects on cell and tissue processes:
- N-Methylaspartate promotes the reaction [TARDBP protein mutant form results in increased neuron death], in Embryo, Nonmammalian, Spinal Cord, Motor Neurons (PMID 23345247)
- N-Methylaspartate promotes the reaction [TARDBP protein mutant form results in decreased swimming behavior], in Embryo, Nonmammalian (PMID 23345247)
